Predicted human protein complexes, hu.MAP 2.0, confidence level 5 of 5 (1 is the highest)

Complex 05127: GRAMD1C, GRAMD1A, GRAMD2B, EFCAB14, GRAMD1B, MARCHF5, GTPBP2, GOLM2, EXD2
Complex 05128: LRRC40, CNPY3, LUM
Complex 05132: CHEK1, NAT9, EHD2
Complex 05134: TSGA10IP, ZYG11B, NAA16, NAA11, NAA10, PLCB3, NAA15, NAA50, RIN2, MANF, HYPK
Complex 05138: CAMK1G, ZBTB44, KLHL21
Complex 05146: SIGLEC12, CTAGE6, TEX261, MIA3
Complex 05147: S100A10, ARHGEF2, TCEAL8, ANXA13, AHNAK2, ANXA2, TES
Complex 05148: ST6GALNAC5, FBP2, FBP1
Complex 05149: ZFYVE9, LEMD3, SMAD2, SMAD3, SMAD9, LSR
Complex 05151: VIPAS39, VPS33B, MATN4, CILP2, MATN1
Complex 05155: PCBP1, MET, FRK
Complex 05158: FAM98A, FBXO31, PINX1
Complex 05163: KRT86, CSMD2, PCM1
Complex 05170: ARHGAP29, HEATR5B, AP1S1, CTPS1, AP2B1, AP1S2, AP1G2, AP1M2, WDR87, AP1AR, SYNRG, AP1B1, TIGD3, AP1G1, AP1M1, CTPS2, GMIP
Complex 05173: ARHGEF26, MTIF2
Complex 05177: TOMM40L, TOMM22, MTCH1, TECR
Complex 05178: TXNDC5, TOLLIP, VRK3, SP4
Complex 05180: GALNT10, TMEM245, PEX11B, PHTF2, LYPD3
Complex 05184: TNFRSF19, UBTD2, SMR3B, GALT
Complex 05187: NECTIN4, C6orf62, STING1
Complex 05193: TSPAN10, ADGRG5, SLC6A6, PLPPR3, PLPPR1, PLPP3, PLPP2
Complex 05194: HEXB, HEXA
Complex 05197: NPAS2, BMAL1
Complex 05198: COL20A1, TBC1D7, KIF27, TSC1, TSC2
Complex 05200: SERGEF, DPH2, DPH3
Complex 05204: TMEM205, GOLIM4, ABCC5, TRDN
Complex 05206: IFFO2, XRCC4, IFFO1, LIG4, APTX, BAD
Complex 05208: NSMCE4A, NSMCE3, NSMCE2, NSMCE1, SMC6, EID3, SMC5, SLF2
Complex 05211: FAM98A, FBXO31, PINX1, N4BP2
Complex 05212: CDKN1A, MAPK15, CDKN1C, CDKN2C, CDKN1B, CCND1, CCNE1, CCNE2, CCND3, CDKN3, CCND2, CDK3, ZNF2, CDK2
Complex 05214: ZSCAN26, TRIM11, CAMKK1, PCBP4, RLF
Complex 05215: METTL13, DIS3L2, SUMO3, SAE1, GCLC
Complex 05218: KRT23, EPPK1
Complex 05219: GABARAPL2, FLYWCH2, KDM5B, NR1H4, UBA5, RXRB
Complex 05220: ZBTB21, ABTB1, SET
Complex 05221: LGALS9C, LGALS9B, LGALS9, LRRC40, NHERF2, PTPRJ, DAG1, PBK, MET, LUM
Complex 05229: SYNM, SYNC, PRPH
Complex 05231: LAMB1, UGGT2
Complex 05232: MAPKAPK2, LRRC57
Complex 05238: ARHGAP29, MYO10, UBE2O, JPH3, GCC1, JPH4